Reaction: H2O2 + Catechol <-> 2 H2O + 1,2-Benzoquinone (SABIO-RK)
MetaNetX Reaction: MNXR172624

Armoracia rusticana: peroxidase (EC 1.11.1.7), PRXC1A (P00433). Source: Reactivity of horseradish peroxidase compound II toward substrates: kinetic evidence for a two-step mechanism (PMID 11052672).
  - Catechol + H2O2 => 1,2-Benzoquinone + H2O; rate law Ping Pong; 25 °C; concentration(unknown compound) 1e-09 M, concentration(H2O2) 0 to 0.0002 M, Vmax 4.4e-06 ± 3e-07 M s^-1, kcat 2200 ± 150 s^-1, concentration(Catechol) 0 to 0.01 M, Km(Catechol) 0.0023 ± 0.0001 M, Km(H2O2) 0.000129 ± 8e-06 M
Bjerkandera adusta: versatile peroxidase (EC 1.11.1.16). Source: A study on reducing substrates of manganese-oxidizing peroxidases from Pleurotus eryngii and Bjerkandera adusta (PMID 9654123).
  - H2O2 + Catechol => 1,2-Benzoquinone + H2O; rate law Michaelis-Menten; pH 3.5; Vmax 0.0002 mol s^-1 g^-1, Km(Catechol) 6.4e-05 M, concentration(H2O2) 0.0001 M
Pleurotus eryngii: versatile peroxidase (EC 1.11.1.16), vpl2 (O94753). Source: A study on reducing substrates of manganese-oxidizing peroxidases from Pleurotus eryngii and Bjerkandera adusta (PMID 9654123).
  - H2O2 + Catechol => H2O + 1,2-Benzoquinone; rate law Michaelis-Menten; pH 3.5; Km(Catechol) 0.000112 M, concentration(H2O2) 0.0001 M, Vmax 0.0005667 mol s^-1 g^-1